Activation of Class I transcription factors by low level Sonic hedgehog signaling is mediated by Gli2-dependent and independent mechanisms
Activation of Class I transcription factors by low level Sonic hedgehog signaling is mediated by Gli2-dependent and independent mechanisms. Abraham Pachikara, et al. Dev Biol. ;305(1):52-62. PMC1914214, Fig. 7

(A) Low level Shh signaling from the ectopic source in the otic vesicle of ShhP1 embryos (blue arrow) results in an expansion of v0 and v1 interneurons in the adjacent hindbrain. (B) A revised classification scheme for Shh target genes. Class I genes (light blue) are activated by low level Shh signaling and oppose the expression of corresponding Class II genes. Class II genes (navy blue) are activated by high level Shh signaling and oppose the expression of corresponding Class I genes. Dorsal genes (red) are repressed by the lowest level of Shh signaling and are not necessarily opposed by Class I and/or Class II genes. Class I genes are also activated by a Retinoic Acid (RA) signaling pathway operating in parallel to Shh ().

Automatic matches of the figure's words to Homo sapiens gene names (unchecked): MTPN, SHH, DBX2
